Tricarboxylic acid cycle in Coxiella burnetii (strain RSA 331 / Henzerling II)

Class: Carbohydrate metabolism

Sub-pathway: succinate from succinyl-CoA (ligase route)
Step 1 of 1: Succinate--CoA ligase [ADP-forming] subunit beta, gene sucC (COXBURSA331_A1557), UniProt A9N8R8, EC 6.2.1.5
  succinyl-CoA + ADP + phosphate => succinate + ATP + CoA [RHEA:17661]
  succinyl-CoA + GDP + phosphate => GTP + succinate + CoA [RHEA:22120]
  Cofactors: Mg(2+)
  Evidence for the pathway: by sequence model
